Hyaluronan degradation

Organism: Homo sapiens
Source: Reactome R-HSA-2160916; GO: hyaluronan catabolic process (GO:0030214)

Hyaluronan (HA) turnover can occur locally at the tissue of origin, where it is taken up by cells to be degraded, or released into the lymphatic and vascular systems, where it can be eliminated by the liver and kidneys. Uptake of HA into cells for degradation involves receptor-mediated processes. Once HA enters lysosomes, the acidic conditions favour hyaluronidases to cleave it into small oligosaccharides, the most common size being a tetrasaccharide. Beta-glucuronidases participate in degrading the small oligosaccharides in the lysosome. Ultimately, HA is degraded into its constituent sugars (glucuronic acid and N-acetylglucosamine) which can be used to reform many glycosaminoglycans (GAGs) when released from the lysosome.
A third of the total HA content in humans is turned over daily and it has a short half life of minutes in circulation up to days in many tissues. The reasons why the body eliminates HA so rapidly are unknown but one possible explanation could be HA's role as a reactive oxygen species (ROS) scavenger. Removing these toxic compounds could explain the rapid elimination of HA (Lepperdinger et al. 2004, Menzel & Farr 1998, Erickson & Stern 2012, Stern 2003).
There are seven different hyaluronidases (HAases) in humans: HYAL1, HYAL2, HYAL3, SPAM1, and CEMIP (reviewed in Liu et al., 2024).
Evidence (PubMed): 9839614, 14514708, 37953485, 22216413

Part of: Hyaluronan metabolism

Steps, following the curated links (steps without a link are placed after those that make their inputs), forming a cycle whose starting point here is arbitrary:

Step 1. SPAM1 randomly cleaves HA
HA polymer [extracellular region] → (HA)50 [plasma membrane] + HA polymer [extracellular region]
Catalyst: SPAM1 [plasma membrane], hyalurononglucosaminidase activity (EC 3.2.1.35)
Hyaluronidase SPAM1 (PH-20) randomly hydrolyzes (1->4)-linkages between N-acetyl-beta-D-glucosamine and D-glucuronate residues in hyaluronate (HA) (Gmachl et al., 1993; reviewed in Cherr et al., 2001).
Evidence (PubMed): 11731269, 8282124
Follows, from another pathway: HAS1,2,3 mediate the polymerization and export of HA (in Hyaluronan metabolism)
Next: step 2, step 6, step 3
Leads on, in another pathway, to: Receptor-mediated uptake of HA (in Hyaluronan metabolism)

Step 2. ROS/RNS degrade HA
ROS,RNS [extracellular region] + HA polymer [extracellular region] → (HA)50 [plasma membrane] + HA polymer [extracellular region]
Reactive oxygen/nitrogen species (ROS/RNS) react with hyaluronan (HA), ultimately leading to its cleavage, generating HA fragments of different sizes. The reaction mainly occurs during inflammatory processes and tissue repair (reviewed in Soltes et al., 2006; Ghatak et al., 2015).
Where:
  ROS,RNS = any of H2O2, O2.-, hydroxyl, NO, NO2, ONOO-, CO3.-
  O2.- = superoxide
  NO = nitric oxide
  NO2 = nitrogen dioxide
  ONOO- = peroxynitrite
  CO3.- = (dioxido)oxidocarbonate(.1-)
Evidence (PubMed): 16529395, 26448760
Follows, from another pathway: HAS1,2,3 mediate the polymerization and export of HA (in Hyaluronan metabolism)
Next: step 1, step 6, step 3
Leads on, in another pathway, to: Receptor-mediated uptake of HA (in Hyaluronan metabolism)

Step 3. CEMIP hydrolyzes HA
HA polymer [extracellular region] → (HA)50 [plasma membrane] + HA polymer [extracellular region]
Catalyst: CEMIP [extracellular region], hyalurononglucosaminidase activity (EC 3.2.1.35)
Activators (+): Hist [extracellular region] (active unit: CEMIP)
The cell migration-inducing and hyaluronan-binding protein CEMIP (KIAA1199) is able to depolymerise high molecular weight hyaluronic acid (HA) polymers into intermediate-sized products. CEMIP is localized inside and outside of cells. It randomly hydrolyzes 1-4 linkages between N-acetyl-beta-D-glucosamine and D-glucuronate residues of HA. CEMIP may play a key role in HA catabolism in the dermis of the skin and arthritic synovium (Yoshida et al. 2013; reviewed in Liu et al., 2024).
Where:
  Hist = histaminium
Evidence (PubMed): 37953485, 23509262
Follows, from another pathway: HAS1,2,3 mediate the polymerization and export of HA (in Hyaluronan metabolism)
Next: step 2, step 1, step 6
Leads on, in another pathway, to: Receptor-mediated uptake of HA (in Hyaluronan metabolism)

Step 4. HA:HAR:HYAL2 binds to SLC9A1:p-CHP:Ca2+
SLC9A1:p-CHP:Ca2+ + HA:HAR:HYAL2 → HA:HAR:HYAL2:SLC9A1:pCHP:Ca2+
Location: plasma membrane
Hyaluronidases are only active in acidic environments. HYAL2 can interact with the Na+-H+ exchanger (SLC9A1, NHE1) which can create an acidic microenvironment in the caveolae. Extracellular Na+ ions are exchanged for protons which creates the acidic conditions required for the activity of HYAL2 (Bourguignon et al. 2004). The interaction of calcineurin homologous protein 1 (CHP1) with SLC9A1 is essential for the maintenance of, or increasing, the pH sensitivity of SLC9A1 thus CHP1 can regulate SLC9A1 activity (Lin & Barber 1996, Pang et al. 2004, Mishima et al. 2007). CHP1 depletion in Xenopus oocytes results in a dramatic reduction (>90%) in the Na+-H+ exchange activity of SLC9A1 (Pang et al. 2001).
Where:
  SLC9A1:p-CHP:Ca2+ = complex of p-CHP1:Ca2+, SLC9A1
  p-CHP1:Ca2+ = complex of p-CHP1, 2 Ca2+
  p-CHP1: with phosphorylated residue
  HA:HAR:HYAL2 = complex of HYAL2, HA polymer, HARs
  HARs = any of CD44, HMMR, LYVE1, STAB2(1136-2551)
  HA:HAR:HYAL2:SLC9A1:pCHP:Ca2+ = complex of SLC9A1:p-CHP:Ca2+, HA:HAR:HYAL2
Evidence (PubMed): 15090545, 15035633, 17050540, 11350981, 8901634
Follows, from another pathway: Receptor-mediated uptake of HA (in Hyaluronan metabolism)

Step 5. HYAL2 hydrolyses HA into 20kDa fragments
HA:HAR:HYAL2 [plasma membrane] + H2O [cytosol] → (HA)50 [plasma membrane] + HAR:HYAL2 [plasma membrane]
Catalyst: HA:HAR:HYAL2:SLC9A1:pCHP:Ca2+ [plasma membrane], hyalurononglucosaminidase activity (active unit: HYAL2) (EC 3.2.1.35)
Activators (+): H+ [cytosol] | SLC9A1:p-CHP:Ca2+ [plasma membrane]
HYAL2 (hyaluronidase 2) hydrolyses high molecular weight hyaluronate (HA), initially in the form of a complex with HAR (hyaluronan receptors) and HYAL2, generating 20kDa HA fragments fragments, HAR, and HYAL2 (Lepperdinger et al. 1998, Jedrzejas & Stern 2005). The acidic microenvironment required for HYAL2 activity (Bourguignon et al. 2004) is generated by SLC9A1 activated by CHP1 (of calcineurin homologous protein 1) (Lin & Barber 1996, Pang et al. 2004, Mishima et al. 2007), a feature of the reaction captured here as positive regulation of the hydrolysis reaction by SLC9A1:CHP1:Ca2+.
Where:
  HAR:HYAL2 = complex of HYAL2, HARs
Evidence (PubMed): 9712871, 15090545, 15035633, 17050540, 16104017, 8901634
Follows, from another pathway: Receptor-mediated uptake of HA (in Hyaluronan metabolism)
Next: step 6

Step 6. 20kDa HA fragments are translocated to lysosomes
(HA)50 [plasma membrane] → (HA)50 [lysosomal lumen]
The smallest fragments HYAL2 can generate are 20kDa (approximately 50 disaccharide unit) HA fragments. These fragments are internalized and delivered to lysosomes (Knudson et al. 2002, Erickson & Stern 2012) where another hyaluronidase, HYAL1, can degrade them further.
Evidence (PubMed): 11827788, 22216413
Next: step 7

Step 7. HYAL1 hydrolyses (HA)50
25 H2O + (HA)50 → 25 (HA)2
Location: lysosomal lumen
Catalyst: HYAL1-like proteins, hyalurononglucosaminidase activity (EC 3.2.1.35)
In the acidic environment of the lysosome, hyaluronidase 1 (HYAL1) is able to hydrolyse large 20kDa HA fragments (approximately 50 disaccharide units) to 800 Da fragments (2 disaccharide units).
Where:
  HYAL1-like proteins = any of HYAL1, HYAL4, HYAL3
Evidence (PubMed): 16104017
Next: step 8

Step 8. GUSB tetramer hydrolyses (HA)2
(HA)2 + H2O → GlcNAc-GlcA-GlcNAc + GlcA
Location: lysosomal lumen
Catalyst: GUSB tetramer, beta-glucuronidase activity (EC 3.2.1.31)
The tetrameric lysosomal enzyme beta-glucuronidase hydrolyses glucuronate from the HA tetrasaccharide (Oshima et al. 1987) resulting in the single sugars glucuronic acid and N-acetylglucosamine. These single sugars then exit the lysosome. L-aspartic acid is an inhibitor of enzyme activity (Kreamer et al. 2001).
Where:
  GlcA = D-glucuronic acid
  GUSB tetramer = complex of 4 GUSB
Evidence (PubMed): 3468507, 11568288
Next: step 9, step 12, step 10

Step 9. HEXB cleaves the terminal GlcNAc from small HA fragments
GlcNAc-GlcA-GlcNAc + H2O → GlcA-β1,3-GlcNAc + GlcNAc
Location: lysosomal lumen
Catalyst: bHEXB, beta-N-acetylhexosaminidase activity (EC 3.2.1.52)
Beta-hexosaminidase (HEX) cleaves the terminal N-acetyl galactosamine (GalNAc) from glucosaminoglycans (GAGs) and any other molecules containing a terminal GalNAc. There are two forms of HEX; HEXA and B. The A form is a trimer of the subunits alpha, beta A and beta B. The B form is a tetramer of 2 beta A and 2 beta B subunits (O'Dowd et al. 1988). Defects in the two subunits cause lysosomal storage diseases marked by the accumulation of GM2 gangliosides in neuronal cells.
Where:
  GlcA-β1,3-GlcNAc = beta-D-GlcpA-(1->3)-D-GlcpNAc
  GlcNAc = aldehydo-N-acetyl-D-glucosamine
  bHEXB = complex of 2 HEXB dimer
  HEXB dimer = complex of 2 Mature HEXB
  Mature HEXB = complex of HEXB(50-107) {L-cystine (cross-link) at 93}, HEXB(122-311) {L-cystine (cross-link) at 137, L-cystine (cross-link) at 309}, HEXB(316-556) {L-cystine (cross-link) at 360}
Evidence (PubMed): 2971395
Next: step 11

Step 10. HEXA cleaves the terminal GlcNAc from small HA fragments
GlcNAc-GlcA-GlcNAc + H2O → GlcA-β1,3-GlcNAc + GlcNAc
Location: lysosomal lumen
Catalyst: bHEXA, beta-N-acetylhexosaminidase activity (EC 3.2.1.52)
Beta-hexosaminidase (HEX) cleaves the terminal N-acetyl galactosamine (GalNAc) from glucosaminoglycans (GAGs) and any other molecules containing a terminal GalNAc. There are two forms of HEX; HEXA and B. The A form is a trimer of the subunits alpha, beta A and beta B. The B form is a tetramer of 2 beta A and 2 beta B subunits (O'Dowd et al. 1988). Defects in the two subunits cause lysosomal storage diseases marked by the accumulation of GM2 gangliosides in neuronal cells.
Where:
  bHEXA = complex of HEXA dimer, HEXB dimer
  HEXA dimer = complex of 2 Mature HEXA
  Mature HEXA = complex of HEXA(88-528) {L-cystine (cross-link) at 104}, HEXA(23-73) {L-cystine (cross-link) at 58}
Evidence (PubMed): 2971395
Next: step 11

Step 11. GUSB tetramer hydrolyzes GlcA-β1,3-GlcNAc
H2O + GlcA-β1,3-GlcNAc → GlcA + GlcNAc
Location: lysosomal lumen
Catalyst: GUSB tetramer, beta-glucuronidase activity (EC 3.2.1.31)
The tetrameric lysosomal enzyme beta-glucuronidase hydrolyses glucuronate from the HA disaccharide (Oshima et al. 1987) resulting in the single sugars glucuronic acid and N-acetylglucosamine. These single sugars can exit the lysosome by an unknown mechanism. L-aspartic acid is an inhibitor of enzyme activity (Kreamer et al. 2001).
Evidence (PubMed): 3468507, 11568288
Next: step 12

Step 12. SLC17A5 exports GlcA from the lysosome to the cytosol
GlcA [lysosomal lumen] + H+ [lysosomal lumen] → GlcA [cytosol] + H+ [cytosol]
Catalyst: SLC17A5 [lysosomal membrane], glucuronate transmembrane transporter activity
SLC17A5 (Sialin, AST, membrane glycoprotein HP59) cotransports D-glucuronate (GlcA) together with one proton out of the lysosome (Morin et al., 2004). Besides exporting glucuronate SLC17A5 is a lysosomal sialic acid transporter (Verheijen et al. 1999, Fu et al. 2001).
Evidence (PubMed): 14514708, 15510212, 15503855

Genes (16): CD44, CEMIP, CHP1, GUSB, HEXA, HEXB, HMMR, HYAL1, HYAL2, HYAL3, HYAL4, LYVE1, SLC17A5, SLC9A1, SPAM1, STAB2